SynGO synapse annotation of Sarm1
Organism: Mus musculus
Type: Gene Ontology causal activity model
Rationale: The study shows that in the absence of SARM1 disassembly of motorneuron presynapses and Wallerian degeneration after axotomy does not occur (or is significantly delayed). Similar observations were made for fly neuromucular junctions. Interestingly, SARM1 -/- axons are not protected from nerve growth factor (NGF) withdrawl-induced axonal degeneration (Fig. S5).. Experimental description: "Sarm1 is required for Wallerian degeneration in mice in vivo." Legend to Fig. 4 (p. 484)
Gene products: Sarm1

Annotated activities:
1. activity of Sarm1 [PMID 22678360]
   part of: regulation of synapse pruning (occurs in neuromuscular junction) [PMID 22678360]